The Microbiome in the Pathogenesis of COVID-19
Role of the Microbiome in the Pathogenesis of COVID-19. Rituparna De, et al. Front Cell Infect Microbiol. 2022;12:736397. PMC9009446, F2

The figure shows the different mechanisms by which the microbiome has been found to regulate inflammation. The diagram shows that the microbiome undergoes dysbiosis due to various factors. The abnormal microbiome causes inflammation via different pathways, which may include the kynurenine pathway (KP), the endocannabinoid system (eCB), barrier dysfunction (via gut peptides), and regulation of synthesis of different host metabolites like serotonin (5-hydroxytryptamine, 5-HT). Both serotonin and kynurenine are products of tryptophan catabolism. Serotonin is a crucial neurotransmitter helping in the communication across the gut–brain axis. Apart from this, the microbiome itself produces a host of metabolites like SCFAs, TMAO, and curli, which modulates the immune system and other cellular and metabolic processes leading to outcomes like inflammation and perturbation of homeostasis. These conclusions are based on evidence gathered from other disorders. These pathways are hypothesized to significantly contribute to the pathogenesis of COVID-19, which is characterized by severe inflammation and tissue injury.

Candidate Homo sapiens genes, from OCR of the figure and alias matching: FFAR2, PLA2G15, ACSS2, ACCS, TNF, IL6, IFNA1
